Model Status (CellML model, repository Chaste/cellml)

Publication: PMID 19168720

This CellML model is a translation of the original MATLAB code of the original published model. The CellML model runs in both OpenCell and COR but does not yet recreate the published results - the action potential is close but the calcium dynamics still require some fixing. The units have been checked and they are consistent. We will continue to curate this model.
ABSTRACT: Computational models of cardiac myocytes are important tools for understanding ionic mechanisms of arrhythmia. This work presents a new model of the canine epicardial myocyte that reproduces a wide range of experimentally observed rate-dependent behaviors in cardiac cell and tissue, including action potential (AP) duration (APD) adaptation, restitution, and accommodation. Model behavior depends on updated formulations for the 4-aminopyridine-sensitive transient outward current (I(to1)), the slow component of the delayed rectifier K(+) current (I(Ks)), the L-type Ca(2+) channel current (I(Ca,L)), and the Na(+)-K(+) pump current (I(NaK)) fit to data from canine ventricular myocytes. We found that I(to1) plays a limited role in potentiating peak I(Ca,L) and sarcoplasmic reticulum Ca(2+) release for propagated APs but modulates the time course of APD restitution. I(Ks) plays an important role in APD shortening at short diastolic intervals, despite a limited role in AP repolarization at longer cycle lengths. In addition, we found that I(Ca,L) plays a critical role in APD accommodation and rate dependence of APD restitution. Ca(2+) entry via I(Ca,L) at fast rate drives increased Na(+)-Ca(2+) exchanger Ca(2+) extrusion and Na(+) entry, which in turn increases Na(+) extrusion via outward I(NaK). APD accommodation results from this increased outward I(NaK). Our simulation results provide valuable insight into the mechanistic basis of rate-dependent phenomena important for determining the heart's response to rapid and irregular pacing rates (e.g., arrhythmia). Accurate simulation of rate-dependent phenomena and increased understanding of their mechanistic basis will lead to more realistic multicellular simulations of arrhythmia and identification of molecular therapeutic targets.
The complete paper reference is cited below:
Properties and ionic mechanisms of action potential adaptation, restitution, and accommodation in canine epicardium, Keith F. Decker, Jordi Heijman, Jonathan R. Silva, Thomas J. Hund, and Yoram Rudy, 2009, American Journal of Physiology, 296, (4), H1017-H1026. PubMed ID: 19168720

Component model_parameters
  values: F = 96485 C per mole, T = 310 kelvin, R = 8314 J per kmole K, K_o = 5.4 mM, Ca_o = 1.8 mM, Na_o = 140 mM, Cl_o = 100 mM
Component cell_geometry
  values: l = 0.01 cm, a = 0.0011 cm
  vcell = 1000 * pi * a * a * l
  ageo = 2 * pi * a * a + 2 * pi * a * l
  Acap = ageo * 2
  AF = 1 * 1 * Acap / (F * 1)
  Vmyo = vcell * 0.678
  Vsr = vcell * 0.06
  Vnsr = vcell * 0.0552
  Vjsr = vcell * 0.0048
  Vss_sr = vcell * 0.02
  Vss_CaL = vcell * 0.002
Component membrane
  values: Vm = -87.4947 mV, stim_offset = 0 ms, stim_period = 1000 ms, stim_duration = 0.5 ms, stim_amplitude = -80 uA per uF
  past = floor(time / stim_period) * stim_period
  i_Stim = {stim_amplitude if time - past >= stim_offset and time - past <= stim_offset + stim_duration; otherwise 0}
  caiont = ICaL + ICab + IpCa - 2 * (INaCa + INaCa_ss_sr)
  naiont = INa + 3 * (INaCa + INaCa_ss_sr) + 3 * INaK + INaL + INab
  kiont = IKr + IKs + IK1 + IKp + (-2) * INaK + Ito1 + i_Stim
  clont = IClb + Ito2
  d(Vm)/dtime = -(naiont + kiont + caiont + clont)
Component IKs
  values: gKs_max = 0.0826 mS per uF, C1 = 0.47668, C2 = 0.255181, C3 = 0.0512273, C4 = 0.00457058, C5 = 0.000152923, C6 = 0.132814, C7 = 0.0533246, C8 = 0.00713656, C9 = 0.000318368, C10 = 0.013877, C11 = 0.00371438, C12 = 0.000248554, C13 = 0.000644426, C14 = 8.62495e-05, C15 = 1.12345e-05, O1 = 1.05293e-05
  IKs = gKs * OKs * (Vm - EKs)
  gKs = gKs_max * (1 + 0.6 / (1 + (3.8e-05 / Ca_i)^1.4))
  O2 = 1 - (C1 + C2 + C3 + C4 + C5 + C6 + C7 + C8 + C9 + C10 + C11 + C12 + C13 + C14 + C15 + O1)
  OKs = O1 + O2
  d(C1)/dtime = (-4) * alpha * C1 + beta * C2
  d(C2)/dtime = (-(3 * alpha + beta + gamma)) * C2 + 4 * alpha * C1 + 2 * beta * C3 + delta * C6
  d(C3)/dtime = (-(2 * alpha + 2 * beta + 2 * gamma)) * C3 + 3 * alpha * C2 + 3 * beta * C4 + delta * C7
  d(C4)/dtime = (-(alpha + 3 * beta + 3 * gamma)) * C4 + 2 * alpha * C3 + 4 * beta * C5 + delta * C8
  d(C5)/dtime = (-(4 * beta + 4 * gamma)) * C5 + alpha * C4 + delta * C9
  d(C6)/dtime = (-(3 * alpha + delta)) * C6 + beta * C7 + gamma * C2
  d(C7)/dtime = (-(2 * alpha + beta + gamma + delta)) * C7 + 3 * alpha * C6 + 2 * beta * C8 + 2 * gamma * C3 + 2 * delta * C10
  d(C8)/dtime = (-(alpha + 2 * beta + 2 * gamma + delta)) * C8 + 2 * alpha * C7 + 3 * beta * C9 + 3 * gamma * C4 + 2 * delta * C11
  d(C9)/dtime = (-(3 * beta + 3 * gamma + delta)) * C9 + alpha * C8 + 4 * gamma * C5 + 2 * delta * C12
  d(C10)/dtime = (-(2 * alpha + 2 * delta)) * C10 + beta * C11 + gamma * C7
  d(C11)/dtime = (-(alpha + beta + gamma + 2 * delta)) * C11 + 2 * alpha * C10 + 2 * beta * C12 + 2 * gamma * C8 + 3 * delta * C13
  d(C12)/dtime = (-(2 * beta + 2 * gamma + 2 * delta)) * C12 + alpha * C11 + 3 * gamma * C9 + 3 * delta * C14
  d(C13)/dtime = (-(alpha + 3 * delta)) * C13 + beta * C14 + gamma * C11
  d(C14)/dtime = (-(beta + gamma + 3 * delta)) * C14 + alpha * C13 + 2 * gamma * C12 + 4 * delta * C15
  d(C15)/dtime = (-(4 * delta + theta)) * C15 + gamma * C14 + eta * O1
  d(O1)/dtime = (-(eta + psi)) * O1 + omega * O2 + theta * C15
  alpha = 0.0148646 * exp(0.0298773 * Vm * F / (R * T))
  beta = 0.0839863 * exp((-0.0554611) * Vm * F / (R * T))
  gamma = 0.0146007 * exp(0.24465 * Vm * F / (R * T))
  delta = 0.00311733 * exp((-0.426255) * Vm * F / (R * T))
  eta = 0.0773199 * exp((-0.0647261) * Vm * F / (R * T))
  theta = 0.0895383
  omega = 0.794055 * exp((-0.0801738) * Vm * F / (R * T))
  psi = 0.586382 * exp(0.282056 * Vm * F / (R * T))
Component ICaL
  values: PCa = 0.00015552 L per F ms, C = 0.99997, O = 2.26883e-05, C_star = 7.49117e-06, O_star = 1.23556e-10, CI = 5.89853e-11, OI = 8.01953e-17, CI_star = 1.9237e-09, theta = 1 per ms, theta_I = 1e-06 per ms, gamma_Cai = 1, gamma_Cao = 0.341
  OI_star = 1 - (C + O + C_star + O_star + CI + OI + CI_star)
  ICaL = ICaL_max * (O + O_star)
  ICaL_max = PCa * 4 * Vm * F^2 / (R * T) * (gamma_Cai * Ca_ss_CaL * exp(2 * Vm * F / (R * T)) - gamma_Cao * Ca_o) / (exp(2 * Vm * F / (R * T)) - 1)
  d(C)/dtime = (-(alpha + delta + y)) * C + beta * O + theta * C_star + x * CI
  d(O)/dtime = (-(beta + delta + y)) * O + alpha * C + theta * O_star + x * OI
  d(C_star)/dtime = (-(alpha + theta + y_star)) * C_star + delta * C + beta * O_star + x_star * CI_star
  d(O_star)/dtime = (-(beta + theta + y_star)) * O_star + delta * O + alpha * C_star + x_star * OI_star
  d(CI)/dtime = (-(alpha + delta_I + x)) * CI + y * C + theta_I * CI_star + beta * OI
  d(OI)/dtime = (-(beta + delta_I + x)) * OI + y * O + theta_I * OI_star + alpha * CI
  d(CI_star)/dtime = (-(alpha + theta_I + x_star)) * CI_star + delta_I * CI + y_star * C_star + beta * OI_star
  ACT_tau = 0.59 + 0.8 * exp(0.052 * (Vm + 13)) / (1 + exp(0.132 * (Vm + 13)))
  ACT_infinity = 1 / (1 + exp((-(Vm - 13.56)) / 9.45))
  alpha = ACT_infinity / ACT_tau
  beta = (1 - ACT_infinity) / ACT_tau
  IV_infinity = (1 / (1 + exp((Vm + 17.5) / 3)) + 0.25) / 1.25
  IV_tau = 1 / (1 / (24.828 * (1 + exp((Vm + 49.1) / 10.349))) + 1 / (30.553 * (1 + exp((-(Vm + 0.213)) / 10.807))))
  x = IV_infinity / IV_tau
  y = (1 - IV_infinity) / IV_tau
  IV_infinity_star = (1 / (1 + exp((Vm + 17.5) / 3)) + 0.0001) / 1.0001
  IV_tau_star = 1 / (1 / (24.828 * (1 + exp((Vm + 49.1) / 10.349))) + IV_beta_star)
  IV_beta_star = 1 / (IV_beta_infinity_star * (1 + exp((-(Vm + 0.213)) / 10.807)))
  IV_beta_infinity_star = 25 - 17.5 / (1 + (0.003 / Ca_ss_CaL)^4)
  x_star = IV_infinity_star / IV_tau_star
  y_star = (1 - IV_infinity_star) / IV_tau_star
  delta = 3 / (1 + (0.003 / Ca_ss_CaL)^4)
  delta_I = theta_I * x * y_star * delta / (y * x_star * theta)
Component INa
  values: g_Na = 9.075 mS per uF
  INa = g_Na * m^3 * h * j * (Vm - ENa)
Component INa_m_gate
  values: m = 0.00101841
  am = 0.32 * (Vm + 47.13) / (1 - exp((-0.1) * (Vm + 47.13)))
  bm = 0.08 * exp((-Vm) / 11)
  d(m)/dtime = am * (1 - m) - bm * m
Component INa_h_gate
  values: h = 0.991354
  ah = {0 if Vm >= -40; otherwise 0.135 * exp((80 + Vm) / (-6.8))}
  bh = {1 / (0.13 * (1 + exp((Vm + 10.66) / (-11.1)))) if Vm >= -40; otherwise 3.56 * exp(0.079 * Vm) + 310000 * exp(0.35 * Vm)}
  d(h)/dtime = ah * (1 - h) - bh * h
Component INa_j_gate
  values: j = 0.99709
  aj = {0 if Vm >= -40; otherwise ((-127140) * exp(0.2444 * Vm) - 6.948e-05 * exp((-0.04391) * Vm)) * (Vm + 37.78) / (1 + exp(0.311 * (Vm + 79.23)))}
  bj = {0.3 * exp((-2.535e-07) * Vm) / (1 + exp((-0.1) * (Vm + 32))) if Vm >= -40; otherwise 0.1212 * exp((-0.01052) * Vm) / (1 + exp((-0.1378) * (Vm + 40.14)))}
  d(j)/dtime = aj * (1 - j) - bj * j
Component INaK
  values: kmnai = 2.6 mM, kmko = 1.5 mM, ibarnak = 1.4 uA per uF, sigma = 1, V_half = -92 mV
  INaK = ibarnak * fv * PK * PNa
  phi = sigma * (Vm - V_half) * F / (R * T)
  fv = 1 / (1 + exp(-phi))
  PK = K_o / (K_o + kmko)
  PNa = (Na_i / (Na_i + kmnai))^3
Component INaCa
  values: KmCa_act = 0.000125 mM, Vmax = 4.5 uA per uF, ksat = 0.32, eta = 0.27, KmNai = 12.3 mM, KmNao = 87.5 mM, KmCai = 0.0036 mM, KmCao = 1.3 mM
  numerator = 0.8 * Vmax * (Na_i^3 * Ca_o * exp(eta * Vm * F / (R * T)) - Na_o^3 * Ca_i * exp((eta - 1) * Vm * F / (R * T)))
  denom_1 = 1 + (KmCa_act / Ca_i)^2
  denom_2 = 1 + ksat * exp((eta - 1) * Vm * F / (R * T))
  denom_3 = KmCao * Na_i^3 + KmNao^3 * Ca_i + KmNai^3 * Ca_o * (1 + Ca_i / KmCai)
  denom_4 = KmCai * Na_o^3 * (1 + (Na_i / KmNai)^3) + Na_i^3 * Ca_o + Na_o^3 * Ca_i
  num_ss = 0.2 * Vmax * (Na_ss_sr^3 * Ca_o * exp(eta * Vm * F / (R * T)) - Na_o^3 * Ca_ss_sr * exp((eta - 1) * Vm * F / (R * T)))
  denom_ss_1 = 1 + (KmCa_act / Ca_ss_sr)^2
  denom_ss_2 = 1 + ksat * exp((eta - 1) * Vm * F / (R * T))
  denom_ss_3 = KmCao * Na_ss_sr^3 + KmNao^3 * Ca_ss_sr + KmNai^3 * Ca_o * (1 + Ca_ss_sr / KmCai)
  denom_ss_4 = KmCai * Na_o^3 * (1 + (Na_ss_sr / KmNai)^3) + Na_ss_sr^3 * Ca_o + Na_o^3 * Ca_ss_sr
  INaCa_ss_sr = num_ss / (denom_ss_1 * denom_ss_2 * (denom_ss_3 + denom_ss_4))
  INaCa_cai = numerator / (denom_1 * denom_2 * (denom_3 + denom_4))
  INaCa = INaCa_cai + INaCa_ss_sr
Component IKp
  values: gKp = 0.00276 mS per uF
  IKp = gKp * Kp * (Vm - EK)
  Kp = 1 / (1 + exp((7.488 - Vm) / 5.98))
Component IpCa
  values: gpCa = 0.0575 uA per uF, KmpCa = 0.0005 mM
  IpCa = gpCa * Ca_i / (KmpCa + Ca_i)
Component ICab
  values: PCab = 1.99508e-07 L per F ms, gamma_Ca_i = 1, gamma_Ca_o = 0.341
  ICab = PCab * 4 * Vm * F^2 / (R * T) * (gamma_Ca_i * Ca_i * exp(2 * Vm * F / (R * T)) - gamma_Ca_o * Ca_o) / (exp(2 * Vm * F / (R * T)) - 1)
Component INab
  values: PNab = 3.2e-09 L per F ms
  phi = F * Vm / (R * T)
  INab = F * PNab * phi * (Na_i * exp(phi) - Na_o) / (exp(phi) - 1)
Component IClb
  values: gClb = 0.000225 mS per uF
  IClb = gClb * (Vm - ECl)
Component INaL
  values: gNaL = 0.0065 mS per uF
  INaL = gNaL * mL^3 * hL * (Vm - ENa)
Component INaL_mL_gate
  values: mL = 0.00101841
  amL = 0.32 * (Vm + 47.13) / (1 - exp((-0.1) * (Vm + 47.13)))
  bmL = 0.08 * exp((-Vm) / 11)
  d(mL)/dtime = amL * (1 - mL) - bmL * mL
Component INaL_hL_gate
  values: hL = 0.319612, tau_hL = 600 ms
  hL_infinity = 1 / (1 + exp((Vm + 91) / 6.1))
  d(hL)/dtime = (hL_infinity - hL) / tau_hL
Component reversal_potentials
  values: prnak = 0.01833
  ENa = R * T / F * ln(Na_o / Na_i)
  EK = R * T / F * ln(K_o / K_i)
  EKs = R * T / F * ln((K_o + prnak * Na_o) / (K_i + prnak * Na_i))
  ECl = (-R) * T / F * ln(Cl_o / Cl_i)
Component IK1
  values: g_K1_max = 0.5 mS per uF
  IK1 = gK1 * K1 * (Vm - EK)
  gK1 = g_K1_max * sqrt(K_o / 5.4)
Component IK1_K1_gate
  alpha_k1 = 1.02 / (1 + exp(0.2385 * (Vm - EK - 59.215)))
  beta_k1 = (0.49124 * exp(0.08032 * (Vm - EK + 5.476)) + exp(0.06175 * (Vm - EK - 594.31))) / (1 + exp((-0.5143) * (Vm - EK + 4.753)))
  K1 = alpha_k1 / (alpha_k1 + beta_k1)
Component CT_Na_Cl
  values: CT_Na_Cl_max = 2.46108e-05 mM per ms
  CT_Na_Cl = CT_Na_Cl_max * (ENa - ECl)^4 / ((ENa - ECl)^4 + 87.8251^4)
Component CT_K_Cl
  values: CT_K_Cl_max = 1.77e-05 mM per ms
  CT_K_Cl = CT_K_Cl_max * (EK - ECl) / (EK + 87.8251 - ECl)
Component IKr
  values: gKr_max = 0.0138542 mS per uF
  gKr = gKr_max * sqrt(K_o / 5.4)
  IKr = gKr * xr * r * (Vm - EK)
Component IKr_xr_gate
  values: xr = 4.06959e-06
  xr_infinity = 1 / (1 + exp((-(Vm + 10.085)) / 4.25))
  tau_xr = 1 / (0.0006 * (Vm - 1.7384) / (1 - exp((-0.136) * (Vm - 1.7384))) + 0.0003 * (Vm + 38.3608) / (exp(0.1522 * (Vm + 38.3608)) - 1))
  d(xr)/dtime = (xr_infinity - xr) / tau_xr
Component IKr_r_gate
  r = 1 / (1 + exp((Vm + 10) / 15.4))
Component Ito1
  values: gto1 = 0.497458 mS per uF
  Ito1 = gto1 * a^3 * i1f * i1s * rto1 * (Vm - EK)
  rto1 = exp(Vm / 550)
Component Ito1_a_gate
  values: a = 1.76776e-05
  alpha_a = 1 / (1.2089 * (1 + exp((Vm - 18.4099) / (-29.3814))))
  beta_a = 3.5 / (1 + exp((Vm + 100) / 29.3814))
  tau_a = 1 / (alpha_a + beta_a)
  a_infinity = 1 / (1 + exp((Vm + 9.437) / (-7.133)))
  d(a)/dtime = (a_infinity - a) / tau_a
Component Ito1_i1f_gate
  values: i1f = 0.997977
  beta_i1f = 1 / (9.7953 * (1 + exp((Vm + 19) / (-9))))
  alpha_i1f = 0.025 / (1 + exp((Vm + 58) / 5))
  d(i1f)/dtime = alpha_i1f * (1 - i1f) - beta_i1f * i1f
Component Ito1_i1s_gate
  values: i1s = 0.947581
  beta_i1s = 1 / (9.7953 * (1 + exp((Vm + 19) / (-9))))
  alpha_i1s = 1 / (250 * (1 + exp((Vm + 60) / 5)))
  d(i1s)/dtime = alpha_i1s * (1 - i1s) - beta_i1s * i1s
Component Ito2
  values: PCl = 9e-07 L per F ms, zCl = -1, Ito2_max_scaling_factor = 1, kCa_ito2 = 0.4 mM per ms
  Ito2 = Ito2_max * Ito2_max_scaling_factor * i2f * KCa_ito2
  Ito2_max = PCl * zCl^2 * Vm * F^2 / (R * T) * (Cl_i - Cl_o * exp(Vm * F / (R * T))) / (1 - exp(Vm * F / (R * T)))
  KCa_ito2 = 1 - 1 / (1 + (Irel / kCa_ito2)^2)
Component Ito2_i2f_gate
  values: i2f = 0.996045, tau_i2f = 8 ms
  d(i2f)/dtime = (i2f_infinity - i2f) / tau_i2f
  i2f_infinity = alpha_i2f / (alpha_i2f + beta_i2f)
  beta_i2f = 1 / (5 * (1 + exp((Vm + 19) / (-9))))
  alpha_i2f = 0.025 / (1 + exp((Vm + 58) / 5))
Component Irel
  values: Irel = 0.000714227 mM per ms, Krel_infinity = 1 mM, beta_0 = 4.75 ms, kappa = 0.1125 mM per uA per uF per ms per ms, h_rel = 8, h_beta = 10, delta_beta_0 = 1, K_beta = 0.28 mM, Krel_tau = 0.0123 mM
  alpha_rel = beta_tau * kappa
  beta_tau = beta_0 * (1 + delta_beta_CaMK)
  delta_beta_CaMK = delta_beta_0 / (1 + (K_beta / (1 * CaMK_active))^h_beta)
  tau_rel = beta_tau / (1 + Krel_tau / Ca_JSR)
  rel_infinity = ICaL * alpha_rel / (1 + (Krel_infinity / Ca_JSR)^h_rel)
  d(Irel)/dtime = (-(rel_infinity + Irel)) / tau_rel
Component Iup
  values: kmup = 0.00092 mM, delta_kmPLB_bar = 0.00017 mM, iupbar = 0.004375 mM per ms, delta_iupCaMK_bar = 0.75, kmCaMK = 0.15 mM
  Iup = (delta_iupCaMK + 1) * iupbar * Ca_i / (Ca_i + kmup - delta_kmPLB)
  delta_iupCaMK = delta_iupCaMK_bar * CaMK_active * 1 / (kmCaMK + CaMK_active * 1)
  delta_kmPLB = delta_kmPLB_bar * CaMK_active * 1 / (kmCaMK + CaMK_active * 1)
Component Ileak
  values: Ileak_max = 0.004375 mM per ms, nsrbar = 15 mM
  Ileak = Ileak_max / nsrbar * Ca_NSR
Component Itr
  values: tautr = 25 ms
  Itr = (Ca_NSR - Ca_JSR) / tautr
Component Ca
  values: Ca_JSR = 0.993915 mM, Ca_NSR = 1.01476 mM, Ca_i = 8.3875e-05 mM, Ca_ss_sr = 0.000112967 mM, Ca_ss_CaL = 0.00011924 mM, tau_diff = 0.2 ms, tau_diff_ss = 2 ms, cmdn_bar = 0.05 mM, trpn_bar = 0.07 mM, km_cmdn = 0.00238 mM, km_trpn = 0.0005 mM, kmcsqn = 0.8 mM, csqnbar = 10 mM, BSRmax = 0.047 mM, KmBSR = 0.00087 mM, BSLmax = 1.124 mM, KmBSL = 0.0087 mM
  Idiff = (Ca_ss_sr - Ca_i) / tau_diff
  Idiff_ss = (Ca_ss_sr - Ca_ss_CaL) / tau_diff_ss
  bmyo = 1 / (1 + cmdn_bar * km_cmdn / (Ca_i + km_cmdn)^2 + km_trpn * trpn_bar / (Ca_i + km_trpn)^2)
  d(Ca_i)/dtime = bmyo * ((-(ICab + IpCa - 2 * INaCa)) * AF / (Vmyo * 2) + (Ileak - Iup) * Vnsr / Vmyo + Idiff * Vss_sr / Vmyo)
  d(Ca_ss_sr)/dtime = (-bss_sr) * (Idiff + Idiff_ss - (2 * INaCa_ss_sr * AF / (2 * Vss_sr) + Irel * Vjsr / Vss_sr))
  bss_sr = 1 / (1 + BSRmax * KmBSR / (KmBSR + Ca_ss_sr)^2 + BSLmax * KmBSL / (KmBSL + Ca_ss_sr)^2)
  d(Ca_ss_CaL)/dtime = (-bss_cal) * (ICaL * AF / (2 * Vss_CaL) - Idiff_ss * Vss_sr / Vss_CaL)
  bss_cal = 1 / (1 + BSRmax * KmBSR / (KmBSR + Ca_ss_CaL)^2 + BSLmax * KmBSL / (KmBSL + Ca_ss_CaL)^2)
  d(Ca_NSR)/dtime = Iup - (Ileak + Itr * Vjsr / Vnsr)
  bcsqn = 1 / (1 + kmcsqn * csqnbar / (Ca_JSR + kmcsqn)^2)
  d(Ca_JSR)/dtime = bcsqn * (Itr - Irel)
Component Na
  values: Na_i = 8.01031 mM, Na_ss_sr = 8.01033 mM
  Idiff_Na = (Na_ss_sr - Na_i) / tau_diff
  d(Na_i)/dtime = -((3 * INaCa + 3 * INaK + INa + INaL + INab) * AF / Vmyo - (CT_Na_Cl + Idiff_Na * Vss_sr / Vmyo))
  d(Na_ss_sr)/dtime = -(3 * INaCa_ss_sr * AF / Vss_sr + Idiff_Na)
Component Cl
  values: Cl_i = 20.6684 mM, Cl_ss = 20.6684 mM
  Idiff_Cl = (Cl_ss - Cl_i) / tau_diff
  d(Cl_i)/dtime = -(IClb * AF / ((-1) * Vmyo) - (CT_Na_Cl + CT_K_Cl + Idiff_Cl * Vss_sr / Vmyo))
  d(Cl_ss)/dtime = -(Ito2 * AF / ((-1) * Vss_sr) + Idiff_Cl)
Component K
  values: K_i = 144.907 mM
  d(K_i)/dtime = -((IKs + IKr + IK1 + Ito1 + IKp + I_stim - 2 * INaK) * AF / Vmyo - CT_K_Cl)
Component CaMK_active
  values: Km = 0.0015 mM, CaMK_trap = 0.0114911, alpha_CaMK = 0.05 per ms, beta_CaMK = 0.00068 per ms, CaMK_0 = 0.05
  d(CaMK_trap)/dtime = alpha_CaMK * CaMK_active * (CaMK_active - CaMK_trap) - beta_CaMK * CaMK_trap
  CaMK_active = CaMK_0 * (1 - CaMK_trap) / (1 + Km / Ca_ss_sr) + CaMK_trap